Pathway figure: The mechanism by which sodium channel inhibition exerts anti-tumor effects
Paper: Recent advances in the role of high-salt diet in anti- and pro-cancer progression. Shiwei Tang, et al. Front Immunol. 2025;16(NA). PMC11814453, F4
Text mining of the figure suggests these Homo sapiens genes: MTOR, IRF3, SRC

Caption: Schematic of the mechanism by which sodium channel inhibition exerts anti-tumor effects. Ouabain activates caspase through the mitochondrial pathway, induces hypoosmotic stress by inhibiting the Na+/K+ ATPase pump, sensitizes cells to anoikis, and inhibits tumor cell metastasis. Canagliflozin has the capacity to down-regulate oxidative phosphorylation, reduce the intracellular concentration of ATP, up-regulate AMPK phosphorylation, and induce cell cycle arrest in the G1/G0 phase, as well as apoptosis. The objective is to stimulate STING expression, activate the IRF3/IFN-β pathway, and ultimately inhibit AKT phosphorylation and tumor growth. Celecoxib was observed to downregulate NHE-1, increase Ca2+ content, and induce apoptosis via activated calpain9. Diphenylhydantoin has been demonstrated to target the Nav1.5 channel, reducing the content of MMP9 and MMP2, inhibiting the acidification of the extracellular matrix, and reducing the migration and invasion ability of tumors
